Reaction: Baicalein + UDP-D-glucuronate <-> UDP + Baicalin (SABIO-RK)
KEGG Reaction: R09529
MetaNetX Reaction: MNXR112948
Rhea Reaction: 28315 28314 28317 28316
MetaCyc Reaction: RXN-11755

Scutellaria baicalensis: baicalein 7-O-glucuronosyltransferase (EC 2.4.1.253), UBGAT-I (Q76MR7). Source: Purification and characterization of UDP-glucuronate: baicalein 7-O-glucuronosyltransferase from Scutellaria baicalensis Georgi. cell suspension cultures (PMID 10724177).
  Baicalein + UDP-D-glucuronate => Baicalin + UDP; rate law Michaelis-Menten; pH 7.5, 37 °C; concentration(Baicalein) 0 to 0.00016 M, Vmax/Km(Baicalein) 4.9 katal M^-1 g^-1, concentration(UDP-D-glucuronate) 0.0005 M, Vmax 0.000257 ± 4.7e-06 katal g^-1, Km(Baicalein) 5.24e-05 ± 2.1e-06 M